Reactions and enzymes of one metabolic pathway
1. (2S,3R)-3-hydroxybutane-1,2,3-tricarboxylate = succinate + pyruvate
   enzyme: isocitrate lyase (EC 4.1.3.1) [Saccharomyces cerevisiae S288C ICL1; Escherichia coli K-12 aceA; Arabidopsis thaliana ICL]; Methylisocitrate lyase (EC 4.1.3.30) [Saccharomyces cerevisiae S288C ICL1, ICL2; Escherichia coli K-12 prpB]
   note: natural substrates
   ids: KEGG R00409; MetaCyc METHYLISOCITRATE-LYASE-RXN; SABIO-RK 866; BRENDA BR390,BS417300
2. (2S,3R)-3-Hydroxybutane-1,2,3-tricarboxylate = (Z)-but-2-ene-1,2,3-tricarboxylate + H2O
   enzyme: aconitate hydratase (EC 4.2.1.3) [Homo sapiens ACO1, ACO2; Mus musculus Aco1, Aco2; Saccharomyces cerevisiae S288C ACO1; Escherichia coli K-12 acnA, acnB, prpD; Arabidopsis thaliana ACO1, ACO2, ACO3; Bacillus subtilis subsp. subtilis str. 168 citB]; 2-methylisocitrate dehydratase (EC 4.2.1.99) [Escherichia coli K-12 acnB]
   note: reversible reaction   Ref. 1: Biosci. Biotech. Biochem., 59 (11), 2013-2017, 1995; natural substrates
   ids: KEGG R04425; MetaCyc 4.2.1.99-RXN; SABIO-RK 4112; BRENDA BR471,BS18710,BS368299
3. propanoyl-CoA + H2O + oxaloacetate = (2S,3S)-2-hydroxybutane-1,2,3-tricarboxylate + CoA
   enzyme: citrate (Si)-synthase (EC 2.3.3.1) [Homo sapiens CS; Mus musculus Cs; Saccharomyces cerevisiae S288C CIT1, CIT3]; citrate synthase (unknown stereospecificity) (EC 2.3.3.16) [Saccharomyces cerevisiae S288C CIT2; Escherichia coli K-12 gltA, prpC; Arabidopsis thaliana CSY1, CSY2, CSY3, CSY4, CSY5; Bacillus subtilis subsp. subtilis str. 168 citZ, citA, mmgD]; 2-methylcitrate synthase (EC 2.3.3.5) [Escherichia coli K-12 prpC]
   note: natural substrates
   ids: KEGG R00931; MetaCyc 2-METHYLCITRATE-SYNTHASE-RXN; SABIO-RK 1249; BRENDA BR44127,BS321797,BS407305
4. ATP + propanoate + CoA = AMP + diphosphate + propanoyl-CoA
   enzyme: acetate-CoA ligase (EC 6.2.1.1) [Homo sapiens ACSS1, ACSS2, ACSS3, DIP2A; Mus musculus Acss1, Acss2, Acss3, Dip2a; Saccharomyces cerevisiae S288C ACS1, ACS2; Escherichia coli K-12 acs; Arabidopsis thaliana ACS, AAE7; Bacillus subtilis subsp. subtilis str. 168 acsA]; propionate-CoA ligase (EC 6.2.1.17) [Homo sapiens ACSS1, ACSS2, ACSM3, ACSS3; Mus musculus Acss1, Acss2, Acsm3, Acss3; Escherichia coli K-12 prpE]; medium-chain acyl-CoA ligase (EC 6.2.1.2) [Homo sapiens ACSM2A, ACSM2B, ACSF2, ACSL3, ACSL6, ACSM1, ACSM3, ACSM4, ACSM5, ACSM6; Mus musculus Acsf2, Acsl3, Acsl6, Acsm1, Acsm2, Acsm3, Acsm4, Acsm5; Arabidopsis thaliana AAE11, AAE7]; phenylacetate-CoA ligase (EC 6.2.1.30) [Escherichia coli K-12 paaK]; 3-hydroxypropionyl-CoA synthase (EC 6.2.1.36); 3-(methylthio)propionyl-CoA ligase (EC 6.2.1.44)
   note: two-step reaction (see R01354+R00926); natural substrates
   ids: KEGG R00925; MetaCyc PROPIONATE--COA-LIGASE-RXN; SABIO-RK 1245; BRENDA BR68
5. (2S,3S)-2-hydroxybutane-1,2,3-tricarboxylate = (Z)-but-2-ene-1,2,3-tricarboxylate + H2O
   enzyme: 2-methylcitrate dehydratase (2-methyl-trans-aconitate forming) (EC 4.2.1.117); 2-methylcitrate dehydratase (EC 4.2.1.79) [Saccharomyces cerevisiae S288C PDH1; Escherichia coli K-12 prpD]
   note: natural substrates
   ids: KEGG R04424; MetaCyc 2-METHYLCITRATE-DEHYDRATASE-RXN; SABIO-RK 4111; BRENDA BR456,BS2113,BS444085
Gene names in square brackets are Swiss-Prot proteins with that EC number.

Pathway: 2-methylcitrate cycle I (MetaCyc pathway; reactions matched in BKMS-react)